Pathway figure: BRCA1 and Metastasis: Outcome of Defective DNA Repair
Paper: BRCA1 and Metastasis: Outcome of Defective DNA Repair. Rehna Krishnan, et al. Cancers (Basel). 2022 Jan;14(1):108. PMC8749860, F1
Candidate Homo sapiens genes, from OCR of the figure and alias matching: BRCA1, PALB2, BRCA2, ATM, RAD51
Candidate Mus musculus genes, from OCR of the figure and alias matching: Brca1, Palb2, Brca2, Atm, Rad51

Caption: Role of BRCA1 in DNA double-strand break repair. Homology-directed repair or homologous recombination is an error-free repair pathway of DNA double-strand breaks (DSBs), which occurs primarily during S/G2 cell cycle phases. ATM is a serine/threonine protein kinase that is recruited to and activated at the DNA damage sites by the MRE11, RAD50, and NBS1 (MRN) complex. Upon activation, ATM phosphorylates a large number of substrates to promote DNA repair. DNA end resection is the initial step in determining the DSB repair choice and is controlled by BRCA1, MRN, and CtIP. The replication protein A (RPA) binds to single-stranded DNA after the end resection. BRCA1 promotes the recruitment of PALB2 and BRCA2 at DNA-damage sites, and the interaction between BRCA1 and PALB2 is important for the HR repair pathway. BRCA1-PALB2-BRCA2 complex leads to the formation of RAD51 filaments on the 3’ single-stranded DNA, followed by the strand invasion into a homologous DNA, initiating the formation of displacement loops (D-Loops), which leads to the resolution of DSBs. Created with Biorender.com.
